# (GlcNAc)1 (MurNAc)1 (D-Ala-D-Ala-A2pm-gamma-D-Glu-Ala)1 (PP-Und)1
KEGG glycan G10555

[Properties]
- Composition: (GlcNAc)1 (MurNAc)1 (D-Ala-D-Ala-A2pm-gamma-D-Glu-Ala)1 (PP-Und)1

[Comment]
- Same as: C05898

[Cross-references]
- GlyTouCan: G88499BX
